Reaction: Phaseic acid <=> Dihydrophaseic acid
KEGG reaction R07577

[Equation]
Phaseic acid <=> Dihydrophaseic acid

[Compounds]
Phaseic acid (C09707, C15H20O5)
Dihydrophaseic acid (C15971, C15H22O5)

[Substrate-product pairs]
Phaseic acid / Dihydrophaseic acid (RC00144)

[Pathways]
Carotenoid biosynthesis (map00906)
